Cell Division Autoantigen 1 (CDA1) in Renal Fibrosis of Diabetic Nephropathy
The Role of Cell Division Autoantigen 1 (CDA1) in Renal Fibrosis of Diabetic Nephropathy. LinLin Chen, et al. Biomed Res Int. 2021;2021:6651075. PMC8102118, F6

The possible mechanism of crosstalk between CDA1 and TGF-β promoting renal fibrosis in DN. The canonical TGF-β signaling pathway and MAPK signaling pathway marked as red arrow have been demonstrated to be associated with CDA1 expression in diabetic nephropathy, while pathways marked as black related with CDA1 expression remain unknow.

Candidate Homo sapiens genes, from OCR of the figure and alias matching: SMAD7, SMAD4, SMAD2, SMAD3
